MNXR155784: Dihydroceramide delta 4 desaturase (Sphingosine:n-18C forming)

Reaction: N-octadecanoylsphingosine (MNXM1092689) + NADH (MNXM10) = N-octadecanoylsphinganine (MNXM1092862) + NAD(+) (MNXM8)
Not balanced or not checked.
Compounds:
- N-octadecanoylsphingosine (MNXM1092689; biggM:cer_18)
- NADH (MNXM10; chebi:57945), C21H27N7O14P2, charge -2, SMILES NC(=O)C1=CN([C@@H]2O[C@H](COP(=O)([O-])OP(=O)([O-])OC[C@H]3O[C@@H](N4C=NC5=C4N=CN=C5N)[C@H](O)[C@@H]3O)[C@@H](O)[C@H]2O)C=CC1
- N-octadecanoylsphinganine (MNXM1092862; biggM:dhcer_18)
- NAD(+) (MNXM8; chebi:57540), C21H26N7O14P2, charge -1, SMILES NC(=O)C1=CC=C[N+]([C@@H]2O[C@H](COP(=O)([O-])OP(=O)([O-])OC[C@H]3O[C@@H](N4C=NC5=C4N=CN=C5N)[C@H](O)[C@@H]3O)[C@@H](O)[C@H]2O)=C1

The same reaction in each source database:
- BiGG DHCERD4DS_c (Dihydroceramide delta 4 desaturase (Sphingosine:n-18C forming)): H+ + Nicotinamide adenine dinucleotide - reduced + N-octadecanoylsphingosine = Nicotinamide adenine dinucleotide + N-octadecanoylsphinganine
